Organism: Homo sapiens

Complexes listed under this subunit:
- HT_DM_Cluster320: ELOVL7, [this subunit], ATP9A, ELOVL1 [Compleat; PMID 22036573]

Subunit: ATP9B